MNXR156457: Exchange of Apo C1

Reaction: ApoC1 [side 1] = ApoC1 [side 2]
Mass and charge balanced. Transport between compartments.
Compounds:
- ApoC1 (MNXM1092067; biggM:HC00006)

The same reaction in each source database:
- BiGG EX_HC00006_e (Exchange of Apo C1): ApoC1 [model boundary] = ApoC1 [extracellular]
